toluene degradation to benzoyl-CoA (anaerobic) (MetaCyc pathway; reactions matched in BKMS-react)

1. succinyl-CoA + (R)-2-benzylsuccinate = succinate + (R)-2-benzylsuccinyl-CoA
   enzyme: succinyl-CoA:(R)-benzylsuccinate CoA-transferase (EC 2.8.3.15); phenylsuccinyl-CoA transferase (EC 2.8.3.28)
   note: BbsE,BbsF; natural substrates
   ids: KEGG R05588; MetaCyc RXN-864; SABIO-RK 15391; BRENDA BR47454
2. benzylsuccinate = toluene + fumarate
   enzyme: benzylsuccinate synthase (EC 4.1.99.11)
   note: BssA,BssB,BssC; natural substrates
   ids: KEGG R05598; MetaCyc RXN-863; BRENDA BR22822
3. E-Phenylitaconyl-CoA + H2O <=> (2S)-[(R)-Hydroxy(phenyl)methyl]succinyl-CoA
   enzyme: (E)-benzylidenesuccinyl-CoA hydratase (EC 4.2.1.180)
   note: BbsH; natural substrates
   ids: KEGG R05599; MetaCyc RXN-902; BRENDA BR53435
4. (R)-benzylsuccinyl-CoA + oxidized electron-transfer flavoprotein + H+ = (E)-2-benzylidenesuccinyl-CoA + reduced electron-transfer flavoprotein
   enzyme: (R)-benzylsuccinyl-CoA dehydrogenase (EC 1.3.8.3)
   note: natural substrates, generic, protein
   ids: MetaCyc RXN-865
5. (2S)-[(R)-Hydroxy(phenyl)methyl]succinyl-CoA + NAD+ <=> (S)-2-Benzoylsuccinyl-CoA + NADH + H+
   enzyme: (2S)-[(R)-hydroxy(phenyl)methyl]succinyl-CoA dehydrogenase (EC 1.1.1.429)
   note: BbsC,BbsD; natural substrates
   ids: KEGG R05575; MetaCyc RXN-905; BRENDA BR53408
6. (S)-2-Benzoylsuccinyl-CoA + CoA <=> Benzoyl-CoA + Succinyl-CoA
   enzyme: benzoylsuccinyl-CoA thiolase (EC 2.3.1.310)
   note: BbsB; natural substrates
   ids: KEGG R05587; MetaCyc RXN-904; BRENDA BR53486
Gene names in square brackets are Swiss-Prot proteins with that EC number.